Relations between molecules in a Homo sapiens pathway from PathBank.
Pathway Commons derived these pairs by rule from the database's reactions. Any PMIDs belong to those reactions, and may not test the pair.

- Each of ATP, L-histidine is consumed under control of HARS1, HARS2.
- ATP is used to produce adenosine 5'-monophosphate, diphosphate(4-).
- L-histidine is used to produce adenosine 5'-monophosphate [PMID 448355, 487087, 911815, 1874447, 1998498, 2176490 and 25 more]; diphosphate(4-).
- Each of HARS1, HARS2 controls production of adenosine 5'-monophosphate, diphosphate(4-).
- ATP reacts with L-histidine.
- Found in complexes with one another: FAU, RACK1, RPL10, RPL10A, RPL11, RPL12, RPL13, RPL13A, RPL14, RPL15, RPL17, RPL18, RPL18A, RPL19, RPL21, RPL22, RPL23, RPL23A, RPL24, RPL26, RPL27, RPL27A, RPL28, RPL29, RPL3, RPL30, RPL31, RPL32, RPL34, RPL35, RPL35A, RPL36, RPL36A, RPL37, RPL37A, RPL38, RPL39, RPL4, RPL41, RPL5, RPL6, RPL7, RPL7A, RPL8, RPL9, RPLP0, RPLP1, RPLP2, RPS10, RPS11, RPS12, RPS13, RPS14, RPS15, RPS15A, RPS16, RPS17, RPS18, RPS19, RPS2, RPS20, RPS21, RPS23, RPS24, RPS25, RPS26, RPS27, RPS28, RPS29, RPS3, RPS3A, RPS4X, RPS5, RPS6, RPS7, RPS8, RPS9, RPSA, UBA52 [PMID 11960984, 12777385, 14681386, 14681455, 14743216, 15883184 and 7 more].
- Found in complexes with one another: FAU, RACK1, RPL10, RPL10A, RPL11, RPL12, RPL13, RPL13A, RPL14, RPL15, RPL17, RPL18, RPL18A, RPL19, RPL21, RPL22, RPL23, RPL23A, RPL24, RPL26, RPL27, RPL27A, RPL28, RPL29, RPL3, RPL30, RPL31, RPL32, RPL34, RPL35, RPL35A, RPL36, RPL36A, RPL37, RPL37A, RPL38, RPL39, RPL4, RPL41, RPL5, RPL6, RPL7, RPL7A, RPL8, RPL9P7, RPLP0, RPLP1, RPLP2, RPS10, RPS11, RPS12, RPS13, RPS14, RPS15, RPS15A, RPS16, RPS17, RPS18, RPS19, RPS2, RPS20, RPS21, RPS23, RPS24, RPS25, RPS26, RPS27, RPS28, RPS29, RPS3, RPS3A, RPS4X, RPS5, RPS6, RPS7, RPS8, RPS9, RPSA, UBA52 [PMID 12777385, 14681386, 14681455, 25901680, 26684695, 30075139 and 2 more].
- Found in complexes with one another: FAU, RACK1, RPL10, RPL10A, RPL11, RPL12, RPL13, RPL13A, RPL14, RPL15, RPL17, RPL18, RPL18A, RPL19, RPL21, RPL22, RPL23, RPL23A, RPL24, RPL26, RPL27, RPL27A, RPL28, RPL29, RPL3, RPL30, RPL31, RPL32, RPL34, RPL35, RPL35A, RPL36, RPL36A, RPL37, RPL37A, RPL38, RPL39, RPL4, RPL41, RPL5, RPL6, RPL7, RPL7A, RPL8, RPL9P8, RPLP0, RPLP1, RPLP2, RPS10, RPS11, RPS12, RPS13, RPS14, RPS15, RPS15A, RPS16, RPS17, RPS18, RPS19, RPS2, RPS20, RPS21, RPS23, RPS24, RPS25, RPS26, RPS27, RPS28, RPS29, RPS3, RPS3A, RPS4X, RPS5, RPS6, RPS7, RPS8, RPS9, RPSA, UBA52 [PMID 12777385, 14681386, 14681455, 25901680, 26684695, 30075139 and 2 more].

Genes (83): FAU, HARS1, HARS2, RACK1, RPL10, RPL10A, RPL11, RPL12, RPL13, RPL13A, RPL14, RPL15, RPL17, RPL18, RPL18A, RPL19, RPL21, RPL22, RPL23, RPL23A, RPL24, RPL26, RPL27, RPL27A, RPL28, RPL29, RPL3, RPL30, RPL31, RPL32, RPL34, RPL35, RPL35A, RPL36, RPL36A, RPL37, RPL37A, RPL38, RPL39, RPL4, RPL41, RPL5, RPL6, RPL7, RPL7A, RPL8, RPL9, RPL9P7, RPL9P8, RPLP0, RPLP1, RPLP2, RPS10, RPS11, RPS12, RPS13, RPS14, RPS15, RPS15A, RPS16, RPS17, RPS18, RPS19, RPS2, RPS20, RPS21, RPS23, RPS24, RPS25, RPS26, RPS27, RPS28, RPS29, RPS3, RPS3A, RPS4X, RPS5, RPS6, RPS7, RPS8, RPS9, RPSA, UBA52
Small molecules (4): ATP; L-histidine; adenosine 5'-monophosphate; diphosphate(4-)

Pathway: Protein Synthesis: Histidine